IRAK1 recruits IKK complex

Organism: Homo sapiens
Source: Reactome R-HSA-937039; GO: positive regulation of canonical NF-kappaB signal transduction (GO:0043123)

The role of IRAK1 kinase activity in the activation of NF-kappa-B by IL-1/TLR is still uncertain. It has been shown that a kinase-dead IRAK1 mutants can still activate NF-kappa-B. Furthermore, stimulation of IRAK1-deficient I1A 293 cells with LMP1 (latent membrane protein 1- a known viral activator of NF-kappa-B) leads to TRAF6 polyubiquitination and IKKbeta activation [Song et al 2006]. On the other hand, IRAK1 enhances p65 Ser536 phosphorylation [Song et al 2006] and p65 binding to the promoter of NF-kappa-B dependent target genes [Liu G et al 2008].
IRAK1 has also been shown to be itself Lys63-polyubiquitinated (probably by Pellino proteins, which have E3 ligase activity). Mutation of the ubiquitination sites on IRAK1 prevented interaction with the NEMO subunit of IKK complex and subsequent IL-1/TLR-induced NF-kappa-B activation [Conze et al 2008]. These data suggest that kinase activity of IRAK1 is not essential for its ability to activate NF-kappa-B, while its Lys63-polyubuquitination allows IRAK1 to bind NEMO thus facilitating association of TRAF6 and TAK1 complex with IKK complex followed by induction of NF-kappa-B.
Upon IL-1/TLR stimulation IRAK1 protein can undergo covalent modifications including phosphorylation [Kollewe et al 2004], ubiquitination [Conze DB et al 2008] and sumoylation [Huang et al 2004]. Depending upon the nature of its modification, IRAK1 may perform distinct functions including activation of IRF5/7 [Uematsu et al 2005, Schoenemeyer et al 2005], NF-kappa-B [Song et al 2006], and Stat1/3 [Huang et al 2004, Nguyen et al 2003].
References, PMID: 16477006, 12856330, 14661019, 18276832, 18347055, 14625308, 15695821, 15767370

Parent pathway: MyD88 cascade initiated on plasma membrane; MyD88:MAL(TIRAP) cascade initiated on plasma membrane

Steps in order:

Step 1: Pellino binds hp-IRAK1:TRAF6
Equation: TRAF6:hp-IRAK1 [plasma membrane] + p-Pellino-1,2,(3) [cytosol] => TRAF6:hp-IRAK1:Pellino [plasma membrane]
Pellino isoforms -1, 2 and 3 have been shown to interact with IRAK1 and IRAK4 (Jiang et al. 2003, Strellow et al. 2003, Butler et al. 2005, 2007). It has been also reported that Pellino-1 forms a complex with TRAF6, but not TAK1 or IL1R (Jiang et al. 2003), suggesting that Pellino-1 function as intermediate complex with IRAK1 in the propagation of signal from the activated receptor to activation of TAK1.
All Pellino isoforms function as E3 ubiquitin ligases in conjunction with several different E2-conjugating enzymes - Ubc13-Uev1a, UbcH4, or UbcH5a/5b.(Schauvliege R et al. 2006, Butler MP et al. 2007, Ordureau A et al. 2008). Their C-terminus contains a RING-like domain which is responsible for IL1-induced Lys63-linked polyubiquitination of IRAK1 in vitro.
Where:
  TRAF6:hp-IRAK1 = complex of p-2S,S376,T,T209,T387-IRAK1, TRAF6
  p-2S,S376,T,T209,T387-IRAK1: with O-phospho-L-threonine at 387, O-phospho-L-serine at 376, O-phospho-L-threonine at 209, 2 x O-phospho-L-serine, O-phospho-L-threonine
  p-Pellino-1,2,(3) = any of p-PELI1, p-PELI2, p-PELI3
  p-PELI1: with phosphorylated residue
  p-PELI2: with phosphorylated residue
  p-PELI3: with phosphorylated residue
  TRAF6:hp-IRAK1:Pellino = complex of TRAF6:hp-IRAK1, p-Pellino-1,2,(3)
References, PMID: 16884718, 17675297, 18326498, 12496252, 19022706, 12860405, 15917247, 17997719
Follows, from another pathway: Dissociation of hp-IRAK1:TRAF6 or IRAK2:TRAF6-oligomer from the activated TLR5 or 10:oligo-Myd88:p-IRAK4 complex (in MyD88 cascade initiated on plasma membrane); Dissociation of hp-IRAK1:TRAF6 from the activated TLR:oligo-Myd88:TIRAP:p-IRAK4 complex (in MyD88:MAL(TIRAP) cascade initiated on plasma membrane)
Next: step 2

Step 2: IRAK1 phosphorylates Pellino
Equation: TRAF6:hp-IRAK1:Pellino [plasma membrane] + ATP [cytosol] => p-Pellino:hp-IRAK1:TRAF6 [plasma membrane] + ADP [cytosol]
Enzyme or catalyst: TRAF6:hp-IRAK1:Pellino [plasma membrane], protein kinase activity (active unit: p-2S,S376,T,T209,T387-IRAK1)
Both IRAK1 and IRAK4 were shown to phosphorylate Pellino isoforms in vitro. The phosphorylation of Pellino proteins is a necessary step in enhancing of their E3 ubiquitin ligase activity. It remains unclear whether IRAK1(as shown here), IRAK4, or both protein kinases mediate the activation of Pellino isoforms in vivo.
Where:
  p-Pellino:hp-IRAK1:TRAF6 = complex of TRAF6:hp-IRAK1, p-Pellino-1,2,(3)
References, PMID: 17675297, 19264966, 17997719
Next: step 3

Step 3: Pellino ubiquitinates hp-IRAK1
Equation: p-Pellino:hp-IRAK1:TRAF6 [plasma membrane] + 2 K63polyUb [cytosol] + UBE2N:UBE2V1 [cytosol] => p-Pellino-1,2,(3) [cytosol] + K63-linked polyUb p-IRAK1:TRAF6 [cytosol] + UBE2N:UBE2V1 [cytosol]
Enzyme or catalyst: p-Pellino:hp-IRAK1:TRAF6 [plasma membrane], ubiquitin-ubiquitin ligase activity (active unit: p-Pellino-1,2,(3))
IL1R/TLR induces the Lys48- polyubiquitination and proteosomal degradation of IRAK1. IRAK1 has been shown to undergo Lys63-linked polyubiquitination which induced activation of NFkB (Windheim et al 2008; Conze et al 2008). These two forms of ubiquitination are not mutually exclusive for a protein (Newton K et al 2008). Upon stimulation Lys63-linked ubiquitination may occur first to activate NFkB, but at later time Lys48-linked ubiquitination occurs to target the proteins for proteosomal degradation.
IRAK1 is ubiquitinated on Lys134 and Lys180; mutation of these sites impairs IL1R-mediated ubiquitylation of IRAK1 (Conze et al 2008). Some authors have proposed a role for TRAF6 as the E3 ubiquitin ligase that catalyzes polyubiquitination of IRAK1 (Conze et al 2008) but this view has been refuted (Windheim et al. 2008; Xiao et al. 2008). There is a stronger agreement that Pellino proteins have a role as IRAK1 E3 ubiquitin ligases.
Pellino1-3 possess E3 ligase activity and are believed to directly catalyse polyubiquitylation of IRAK1 (Xiao et al 2008; Butler et al 2007; Ordureau et al. 2008). They are capable of catalysing the formation of K63- and Lys48-linked polyubiquitin chains; the type of linkage is controlled by the collaborating E2 enzyme. All the Pellino proteins can combine with the E2 heterodimer UbcH13/Uev1a to catalyze Lys63-linked ubiquitylation (Ordureau et al 2008).
Where:
  UBE2N:UBE2V1 = complex of UBE2V1, UBE2N(1-152)
  K63-linked polyUb p-IRAK1:TRAF6 = complex of K63polyUb-hp-IRAK1 {O-phospho-L-threonine at 209, O-phospho-L-serine at 376, O-phospho-L-threonine at 387, O-phospho-L-threonine, 2 x O-phospho-L-serine, ubiquitinylated lysine at 134, ubiquitinylated lysine at 160}, TRAF6
References, PMID: 16884718, 17675297, 18326498, 18724939, 18180283, 18347055, 19022706, 17997719
Next: step 4

Step 4: NEMO subunit of IKK complex binds to activated IRAK1
Equation: K63-linked polyUb p-IRAK1:TRAF6 + CHUK:IKBKB:IKBKG => TRAF6:K63-linked polyUb p-IRAK1:IKK complex
Location: cytosol
NF-kappa-B essential modulator (NEMO, also known as IKKG abbreviated from Inhibitor of nuclear factor kappa-B kinase subunit gamma) is the regulatory subunit of the IKK complex which phosphorylates inhibitors of NF-kappa-B leading to dissociation of the inhibitor/NF-kappa-B complex. NEMO binds to K63-pUb chains (Ea et al. 2006; Wu et al. 2006), linking K63-pUb-hp-IRAK1 with the IKK complex. Models of IL-1R dependent activation of NF-kappaB suggest that the polyubiquitination of both TRAF6 and IRAK1 within a TRAF6:IRAK1 complex and their subsequent interactions with the TAK1 complex and IKK complex respectively brings these complexes into proximity, facilitating the TAK1-catalyzed activation of IKK (Moynagh, 2008).
Where:
  CHUK:IKBKB:IKBKG = complex of CHUK, IKBKG, IKBKB
  TRAF6:K63-linked polyUb p-IRAK1:IKK complex = complex of K63-linked polyUb p-IRAK1:TRAF6, CHUK:IKBKB:IKBKG
References, PMID: 18180283, 16603398, 18347055, 19022706, 16547522

Members (10): CHUK, IKBKB, IKBKG, IRAK1, PELI1, PELI2, PELI3, TRAF6, UBE2N, UBE2V1